APETx1, Anthopleura elegantissima
Mus musculus, Comparative Toxicogenomics Database, MeSH C475726

APETx1, Anthopleura elegantissima analog results in decreased activity of protein:
- Scn8a (PMID 22972919)

APETx1, Anthopleura elegantissima results in decreased activity of protein:
- Scn8a (PMID 22972919)
